A tailoring enzyme of natural product biosynthesis.

Organism: Aspergillus versicolor

Reaction 1: hydrolysis
  CC(=O)Nc1ccccc1C(=O)C[C@@H]1NC(=O)[C@H](CCCNC(=N)N)NC1=O => N=C(N)NCCC[C@@H]1NC(=O)[C@H](CC(=O)c2ccccc2N)NC1=O [intermediate]
  reaction SMARTS: [#6]-[#6](-[#7:4]-[#6:5]1:[#6:10](-[#6:11](-[#6:13]\[#6@:14]2-[#6:27](=[#8:28])-[#7:26]-[#6@@:18](\[#6:19]-[#6:20]-[#6:21]-[#7:22]-[#6:23](-[#7:25])=[#7:24])-[#6:16](=[#8:17])-[#7:15]-2)=[#8:12]):[#6:9]:[#6:8]:[#6:7]:[#6:6]:1)=[#8]>>[#7:24]=[#6:23](-[#7:22]-[#6:21]-[#6:20]-[#6:19]\[#6@:18]1-[#6:16](=[#8:17])-[#7:15]-[#6@@:14](\[#6:13]-[#6:11](-[#6:10]2:[#6:5](-[#7:4]):[#6:6]:[#6:7]:[#6:8]:[#6:9]:2)=[#8:12])-[#6:27](=[#8:28])-[#7:26]-1)-[#7:25]
  Rhea 13009, EC 3.5.1.9
  evidence: Heterologous expression; doi:10.1038/s41589-022-01246-6

References: doi:10.1038/s41589-022-01246-6

The enzyme is AvaC, Kynurenine formamidase (MITE MITE0000143; uniprot P9WEK4, genpept UZP48215.1).